One subsystem of iECDH1ME8569_1439, a genome-scale metabolic model of Escherichia coli DH1: 228 reactions and 193 genes.
The model file names no subsystems; reactions are grouped by the subsystem or pathway that their identifiers have in BiGG, VMH, KEGG or MetaCyc, so a group may be only a fragment of its pathway.

reaction | equation | compartment | EC | gene rule | PMID
Acyl-carrier protein synthase | Apoprotein + CoA -> Acyl carrier protein + H+ + Adenosine 3',5'-bisphosphate | cytosol | 2.7.8.7 | acpT or acpS | -
4-amino-4-deoxychorismate synthase | Chorismate + L-Glutamine -> 4-amino-4-deoxychorismate + L-Glutamate | cytosol | 2.6.1.85 | pabA and pabB | -
4-aminobenzoate synthase | 4-amino-4-deoxychorismate -> 4-Aminobenzoate + H+ + Pyruvate | cytosol | 4.1.3.38 | pabC | -
Dihydropteroate synthase | 4-Aminobenzoate + 6-hydroxymethyl-dihydropterin pyrophosphate -> Dihydropteroate + Diphosphate | cytosol | 2.5.1.15 | folP | -
Dihydrofolate synthase | ATP + Dihydropteroate + L-Glutamate -> ADP + 7,8-Dihydrofolate + H+ + Phosphate | cytosol | 6.3.2.12, 6.3.2.17 | folC | -
Dihydrofolate reductase | 7,8-Dihydrofolate + H+ + NADPH <-> NADP+ + 5,6,7,8-Tetrahydrofolate | cytosol | 1.5.1.3 | folM or folA | -
1-deoxy-D-xylulose 5-phosphate synthase | Glyceraldehyde 3-phosphate + H+ + Pyruvate -> CO2 + 1-deoxy-D-xylulose 5-phosphate | cytosol | 2.2.1.7 | dxs | -
1-deoxy-D-xylulose reductoisomerase | 1-deoxy-D-xylulose 5-phosphate + H+ + NADPH -> 2-C-methyl-D-erythritol 4-phosphate + NADP+ | cytosol | 1.1.1.267 | dxr | -
2-C-methyl-D-erythritol 4-phosphate cytidylyltransferase | 2-C-methyl-D-erythritol 4-phosphate + CTP + H+ -> 4-(cytidine 5'-diphospho)-2-C-methyl-D-erythritol + Diphosphate | cytosol | 2.7.7.60 | ispD | -
4-(cytidine 5'-diphospho)-2-C-methyl-D-erythritol kinase | 4-(cytidine 5'-diphospho)-2-C-methyl-D-erythritol + ATP -> 2-phospho-4-(cytidine 5'-diphospho)-2-C-methyl-D-erythritol + ADP + H+ | cytosol | 2.7.1.148 | ispE | -
2-C-methyl-D-erythritol 2,4-cyclodiphosphate synthase | 2-phospho-4-(cytidine 5'-diphospho)-2-C-methyl-D-erythritol -> 2-C-methyl-D-erythritol 2,4-cyclodiphosphate + CMP | cytosol | 4.6.1.12 | ispF | -
2C-methyl-D-erythritol 2,4 cyclodiphosphate dehydratase | 2-C-methyl-D-erythritol 2,4-cyclodiphosphate + 2 Flavodoxin reduced + H+ -> 2 Flavodoxin semi oxidized + 1-hydroxy-2-methyl-2-(E)-butenyl 4-diphosphate + H2O | cytosol | - | (fldB and ispG) or (fldA and ispG) | -
1-hydroxy-2-methyl-2-(E)-butenyl 4-diphosphate reductase (dmpp) | 1-hydroxy-2-methyl-2-(E)-butenyl 4-diphosphate + H+ + NADH -> Dimethylallyl diphosphate + H2O + NAD+ | cytosol | 1.17.1.2 | ispH | -
Dimethylallyltranstransferase | Dimethylallyl diphosphate + Isopentenyl diphosphate -> Geranyl diphosphate + Diphosphate | cytosol | 2.5.1.1 | ispA | -
Geranyltranstransferase | Geranyl diphosphate + Isopentenyl diphosphate -> Farnesyl diphosphate + Diphosphate | cytosol | 2.5.1.10 | ispA | -
Heme O synthase | Farnesyl diphosphate + H2O + Protoheme -> Heme O + Diphosphate | cytosol | 2.5.1.- | cyoE | -
Octaprenyl pyrophosphate synthase | Farnesyl diphosphate + 5 Isopentenyl diphosphate -> All-trans-Octaprenyl diphosphate + 5 Diphosphate | cytosol | 2.5.1.90 | ispB | -
1,4-dihydroxy-2-naphthoate octaprenyltransferase | 1,4-Dihydroxy-2-naphthoate + H+ + All-trans-Octaprenyl diphosphate -> 2-Demethylmenaquinol 8 + CO2 + Diphosphate | cytosol | 2.5.1.74 | menA | -
S-adenosylmethione:2-demthylmenaquinole methyltransferase (menaquinone 8) | 2-Demethylmenaquinol 8 + S-Adenosyl-L-methionine -> S-Adenosyl-L-homocysteine + H+ + Menaquinol 8 | cytosol | 2.1.1.163 | ubiE | -
Hydroxybenzoate octaprenyltransferase | 4-Hydroxybenzoate + All-trans-Octaprenyl diphosphate -> 3-Octaprenyl-4-hydroxybenzoate + Diphosphate | cytosol | 2.5.1.39 | ubiA | -
Octaprenyl-hydroxybenzoate decarboxylase | 3-Octaprenyl-4-hydroxybenzoate + H+ -> 2-Octaprenylphenol + CO2 | cytosol | 4.1.1.98 | ubiD and ubiX | -
2-Octaprenylphenol hydroxylase | 2-Octaprenylphenol + 0.5 O2 -> 2-Octaprenyl-6-hydroxyphenol | cytosol | - | ubiB | -
2-octaprenyl-6-hydroxyphenol methylase | 2-Octaprenyl-6-hydroxyphenol + S-Adenosyl-L-methionine -> 2-Octaprenyl-6-methoxyphenol + S-Adenosyl-L-homocysteine + H+ | cytosol | 2.1.1.222 | ubiG | -
2-octaprenyl-6-methoxyphenol hydroxylase | 2-Octaprenyl-6-methoxyphenol + 0.5 O2 -> 2-Octaprenyl-6-methoxy-1,4-benzoquinol | cytosol | - | ubiH | -
2-Octaprenyl-6-methoxy-benzoquinol methylase | 2-Octaprenyl-6-methoxy-1,4-benzoquinol + S-Adenosyl-L-methionine -> 2-Octaprenyl-3-methyl-6-methoxy- 1,4-benzoquinol + S-Adenosyl-L-homocysteine + H+ | cytosol | 2.1.1.201 | ubiE | -
2-Octaprenyl-3-methyl-6-methoxy-1,4-benzoquinol hydroxylase | 2-Octaprenyl-3-methyl-6-methoxy- 1,4-benzoquinol + 0.5 O2 -> 2-Octaprenyl-3-methyl-5-hydroxy-6-methoxy-1,4-benzoquinol | cytosol | - | ubiF | -
3-Dimethylubiquinonol 3-methyltransferase | 2-Octaprenyl-3-methyl-5-hydroxy-6-methoxy-1,4-benzoquinol + S-Adenosyl-L-methionine -> S-Adenosyl-L-homocysteine + H+ + Ubiquinol-8 | cytosol | 2.1.1.64 | ubiG | -
2-Octaprenyl-3-methyl-6-methoxy-1,4-benzoquinol hydroxylase (anaerobic) | 2-Octaprenyl-3-methyl-6-methoxy- 1,4-benzoquinol + 2 ATP + 3 H2O + NAD+ -> 2-Octaprenyl-3-methyl-5-hydroxy-6-methoxy-1,4-benzoquinol + 2 ADP + 3 H+ + NADH + 2 Phosphate | cytosol | - | - | -
2-octaprenyl-6-methoxyphenol hydroxylase (anaerobic) | 2-Octaprenyl-6-methoxyphenol + 2 ATP + 3 H2O + NAD+ -> 2-Octaprenyl-6-methoxy-1,4-benzoquinol + 2 ADP + 3 H+ + NADH + 2 Phosphate | cytosol | - | - | -
2-Octaprenylphenol hydroxylase (anaerobic) | 2-Octaprenylphenol + 2 ATP + 3 H2O + NAD+ -> 2-Octaprenyl-6-hydroxyphenol + 2 ADP + 3 H+ + NADH + 2 Phosphate | cytosol | - | - | -
Undecaprenyl diphosphate synthase | Farnesyl diphosphate + 8 Isopentenyl diphosphate -> 8 Diphosphate + Undecaprenyl diphosphate | cytosol | 2.5.1.31 | ispU | -
Isopentenyl-diphosphate D-isomerase | Isopentenyl diphosphate <-> Dimethylallyl diphosphate | cytosol | 5.3.3.2 | idi | -
1-hydroxy-2-methyl-2-(E)-butenyl 4-diphosphate reductase (ipdp) | 1-hydroxy-2-methyl-2-(E)-butenyl 4-diphosphate + H+ + NADH -> H2O + Isopentenyl diphosphate + NAD+ | cytosol | 1.17.1.2 | ispH | -
2C-methyl-D-erythritol 2,4 cyclodiphosphate dehydratase | 2-C-methyl-D-erythritol 2,4-cyclodiphosphate + NADH -> 1-hydroxy-2-methyl-2-(E)-butenyl 4-diphosphate + H2O + NAD+ | cytosol | - | EcDH1_1153 | -
Pyridoxine 5'-phosphate synthase | 1-deoxy-D-xylulose 5-phosphate + NAD+ + O-Phospho-4-hydroxy-L-threonine -> CO2 + 2 H2O + H+ + NADH + Pyridoxine 5'-phosphate + Phosphate | cytosol | - | pdxA and pdxJ | -
Pyridoxine 5'-phosphate oxidase (anaerboic | NAD+ + Pyridoxine 5'-phosphate -> H+ + NADH + Pyridoxal 5'-phosphate | cytosol | - | - | -
D-alanine transaminase | D-Alanine + Pyridoxal 5'-phosphate -> Pyridoxamine 5'-phosphate + Pyruvate | cytosol | - | glyA or ltaE | -
Hypothetical enyme | H2O + Pyridoxamine 5'-phosphate -> Phosphate + Pyridoxamine | cytosol | 3.1.3.74 | - | -
Pyridoxamine kinase | ATP + Pyridoxamine -> ADP + H+ + Pyridoxamine 5'-phosphate | cytosol | 2.7.1.35 | pdxK | -
Pyridoxamine 5'-phosphate oxidase | H2O + O2 + Pyridoxamine 5'-phosphate -> Hydrogen peroxide + Ammonium + Pyridoxal 5'-phosphate | cytosol | 1.4.3.5 | pdxH | -
Alanine transaminase | L-Alanine + Pyridoxal 5'-phosphate -> Pyridoxamine 5'-phosphate + Pyruvate | cytosol | - | ltaE or glyA | -
Pyridoxal 5-phosphate phosphatase | H2O + Pyridoxal 5'-phosphate -> Phosphate + Pyridoxal | cytosol | 3.1.3.74 | cof or yigL or ybhA | -
Pyridoxal kinase | ATP + Pyridoxal -> ADP + H+ + Pyridoxal 5'-phosphate | cytosol | 2.7.1.35 | pdxY or pdxK | -
Pyridoxine 5'-phosphate oxidase | O2 + Pyridoxine 5'-phosphate -> Hydrogen peroxide + Pyridoxal 5'-phosphate | cytosol | 1.4.3.5 | pdxH | -
Pyridoxine 5-phosphate phosphatase | H2O + Pyridoxine 5'-phosphate -> Phosphate + Pyridoxine | cytosol | 3.1.3.74 | ybhA | -
Pyridoxine kinase | ATP + Pyridoxine -> ADP + H+ + Pyridoxine 5'-phosphate | cytosol | 2.7.1.35 | pdxK | -
Thiazole phosphate synthesis | ATP + Dehydroglycine + 1-deoxy-D-xylulose 5-phosphate + H+ + IscS with bound sulfur + NADPH -> 4-Methyl-5-(2-phosphoethyl)-thiazole + AMP + CO2 + 2 H2O + IscS sulfur acceptor protein + NADP+ + Diphosphate | cytosol | - | iscS and thiF and thiH and thiI and thiS | -
Thiamine-phosphate diphosphorylase | 2-Methyl-4-amino-5-hydroxymethylpyrimidine diphosphate + 4-Methyl-5-(2-phosphoethyl)-thiazole + H+ -> Diphosphate + Thiamin monophosphate | cytosol | 2.5.1.3 | thiE | -
Thiamine-phosphate kinase | ATP + Thiamin monophosphate -> ADP + Thiamine diphosphate | cytosol | 2.7.4.16 | thiL | -
ThDP adenylyl transferase | ADP + H+ + Thiamine diphosphate -> Adenosine thiamine triphosphate + Phosphate | cytosol | 2.7.7 | - | -
Thiamin pyrophosphatase | H2O + Thiamine diphosphate -> H+ + Phosphate + Thiamin monophosphate | cytosol | 3.6.1.-, 3.6.1.15 | nudJ | -
ISC Cysteine desulfuration | L-Cysteine + IscS sulfur acceptor protein -> L-Alanine + IscS with bound sulfur | cytosol | - | iscS | -
8-amino-7-oxononanoate synthase | L-Alanine + Pimeloyl-[acyl-carrier protein] -> 8-Amino-7-oxononanoate + Acyl carrier protein + CO2 | cytosol | 2.3.1.47 | bioF | -
Adenosylmethionine-8-amino-7-oxononanoate transaminase | 8-Amino-7-oxononanoate + S-Adenosyl-L-methionine <-> S-Adenosyl-4-methylthio-2-oxobutanoate + 7,8-Diaminononanoate | cytosol | 2.6.1.62 | bioA | -
Dethiobiotin synthase | ATP + CO2 + 7,8-Diaminononanoate -> ADP + Dethiobiotin + 3 H+ + Phosphate | cytosol | 6.3.3.3 | bioD | -
Biotin synthase | [2Fe-2S] iron-sulfur cluster + S-Adenosyl-L-methionine + Dethiobiotin -> [2Fe-1S] desulfurated iron-sulfur cluster + Biotin + 5'-Deoxyadenosine + H+ + L-Methionine | cytosol | - | bioB | -
ISC [2Fe-2S] regeneration | [2Fe-1S] desulfurated iron-sulfur cluster + IscS with bound sulfur + IscU scaffold protein -> 4 H+ + IscS sulfur acceptor protein + IscU with bound [2Fe-2S] cluster | cytosol | - | iscS and iscU | -
ISC [2Fe-2S] Synthesis II | FADH2 + 2 Fe2+ + 2 IscS with bound sulfur + IscU with bound [2Fe-2S] cluster -> FAD + 6 H+ + 2 IscS sulfur acceptor protein + IscU with two bound [2Fe-2S] clusters | cytosol | - | cyaY and iscS and iscU | -
ISC [4Fe-4S] Reduction | FADH2 + 2 H+ + IscU with two bound [2Fe-2S] clusters -> FAD + IscU with bound [4Fe-4S] cluster | cytosol | - | iscU | -
ISC [4Fe-4S] Transfer | 4 H+ + IscU with bound [4Fe-4S] cluster -> [4Fe-4S] iron-sulfur cluster + IscU scaffold protein | cytosol | - | iscA and iscU | -
Iron-sulfur cluster damage (peroxide, spontaneous) | 2 [4Fe-4S] iron-sulfur cluster + Hydrogen peroxide + 2 H+ -> 2 [3Fe-4S] damaged iron-sulfur cluster + 2 Iron (Fe3+) + 2 H2O | cytosol | - | none (spontaneous) | -
Iron-sulfur cluster repair | [3Fe-4S] damaged iron-sulfur cluster + Fe2+ -> [4Fe-4S] iron-sulfur cluster | cytosol | - | ytfE | -
Iron-sulfur cluster damage (nitrous oxide, spontaneous) | 2 [4Fe-4S] iron-sulfur cluster + 2 H+ + 2 Nitric oxide -> 2 [3Fe-4S] damaged iron-sulfur cluster + 2 Iron (Fe3+) + H2O + Nitrous oxide | cytosol | - | none (spontaneous) | -
Fe(III) reduction | FADH2 + 2 Iron (Fe3+) -> FAD + 2 Fe2+ + 2 H+ | cytosol | - | fre | -
Ferrochelatase | Fe2+ + Protoporphyrin -> 2 H+ + Protoheme | cytosol | 4.99.1.1 | hemH | -
ISC [2Fe-2S] Synthesis | FADH2 + 2 Fe2+ + 2 IscS with bound sulfur + IscU scaffold protein -> FAD + 6 H+ + 2 IscS sulfur acceptor protein + IscU with bound [2Fe-2S] cluster | cytosol | - | cyaY and iscS and iscU | -
ISC [2Fe-2S] Transfer | 4 H+ + IscU with bound [2Fe-2S] cluster -> [2Fe-2S] iron-sulfur cluster + IscU scaffold protein | cytosol | - | iscA and iscU | -
SUF [2Fe-2S] Synthesis | ATP + FADH2 + 2 Fe2+ + H2O + SufBCD scaffold complex + 2 SufSE with bound sulfur -> ADP + FAD + 7 H+ + Phosphate + SufBCD with bound [2Fe-2S] cluster + 2 SufSE sulfur acceptor complex | cytosol | - | cyaY and sufB and sufC and sufD and sufE and sufS | -
SUF [2Fe-2S] Synthesis II | ATP + FADH2 + 2 Fe2+ + H2O + SufBCD with bound [2Fe-2S] cluster + 2 SufSE with bound sulfur -> ADP + FAD + 7 H+ + Phosphate + SufBCD with two bound [2Fe-2S] clusters + 2 SufSE sulfur acceptor complex | cytosol | - | cyaY and sufB and sufC and sufD and sufE and sufS | -
SUF [4Fe-4S] Reduction | FADH2 + 2 H+ + SufBCD with two bound [2Fe-2S] clusters -> FAD + SufBCD with bound [4Fe-4S] cluster | cytosol | - | sufB and sufC and sufD | -
SUF [4Fe-4S] Transfer | 4 H+ + SufBCD with bound [4Fe-4S] cluster -> [4Fe-4S] iron-sulfur cluster + SufBCD scaffold complex | cytosol | - | sufA and sufB and sufC and sufD | -
Lipoate synthase | [4Fe-4S] iron-sulfur cluster + 2 S-Adenosyl-L-methionine + H+ + NAD+ + Octanoate (protein bound) -> [2Fe-2S] iron-sulfur cluster + 2 5'-Deoxyadenosine + 2 Fe2+ + Lipoate (protein bound) + 2 L-Methionine + NADH | cytosol | - | lipA | -
5'-deoxyadenosine nuclosidase | 5'-Deoxyadenosine + H2O -> 5'-deoxyribose + Adenine | cytosol | - | mtn | -
Sirohydrochlorin ferrochelatase | Fe2+ + Sirohydrochlorin -> 3 H+ + Siroheme | cytosol | 4.99.1.4 | cysG | -
SUF [2Fe-2S] regeneration | [2Fe-1S] desulfurated iron-sulfur cluster + ATP + H2O + SufBCD scaffold complex + SufSE with bound sulfur -> ADP + 5 H+ + Phosphate + SufBCD with bound [2Fe-2S] cluster + SufSE sulfur acceptor complex | cytosol | - | sufB and sufC and sufD and sufE and sufS | -
SUF [2Fe-2S] Transfer | 4 H+ + SufBCD with bound [2Fe-2S] cluster -> [2Fe-2S] iron-sulfur cluster + SufBCD scaffold complex | cytosol | - | sufA and sufB and sufC and sufD | -
SUF Cysteine desulfuration | L-Cysteine + SufSE sulfur acceptor complex -> L-Alanine + SufSE with bound sulfur | cytosol | - | sufE and sufS | -
MoaD sulfuration (nadh, assumed) | IscS with bound sulfur + MoaD Protein with bound AMP + NADH -> AMP + IscS sulfur acceptor protein + MoaD Protein with thiocarboxylate + NAD+ | cytosol | - | iscS and moaD | -
Molybdopterin synthase | Cyclic pyranopterin monophosphate + Copper + 2 MoaD Protein with thiocarboxylate -> 5 H+ + 2 MoaD Protein with carboxylate + Molybdopterin | cytosol | - | moaD and moaE | -
Molybdopterin synthase sulfurylase | ATP + H+ + MoaD Protein with carboxylate -> MoaD Protein with bound AMP + Diphosphate | cytosol | - | moeB | -
Molybdopterin adenylyltransferase | ATP + H+ + Molybdopterin -> Adenylated molybdopterin + Diphosphate | cytosol | 2.7.7.75 | mog | -
Tungsten bispterin cofactor synthase | Adenylated molybdopterin + Tungsten binding cofactor -> AMP + Tungsten bispterin cofactor + Copper | cytosol | - | moeA | -
Tungsten bispterin guanine dinucleotide synthase (single GDP) | Tungsten bispterin cofactor + GTP + H+ -> Tungsten bispterin cofactor mono-guanine dinucleotide + Diphosphate | cytosol | - | mobA or (mobA and mobB) | -
Tungsten bispterin guanine dinucleotide synthase | Tungsten bispterin cofactor mono-guanine dinucleotide + GTP + H+ -> Tungsten bispterin cofactor guanine dinucleotide + Diphosphate | cytosol | - | mobA or (mobA and mobB) | -
Bis-molybdenum cofactor synthase | Molybdenum cofactor + Adenylated molybdopterin -> AMP + Bis-molybdenum cofactor + Copper | cytosol | - | moeA | -
Bis-molybdopterin guanine dinucleotide synthase (single GDP) | Bis-molybdenum cofactor + GTP + H+ -> Bis-molybdopterin mono-guanine dinucleotide + Diphosphate | cytosol | - | mobA or (mobA and mobB) | -
Bis-molybdopterin guanine dinucleotide synthase | Bis-molybdopterin mono-guanine dinucleotide + GTP + H+ -> Bis-molybdopterin guanine dinucleotide + Diphosphate | cytosol | - | mobA or (mobA and mobB) | -
Molybdenum cofactor synthase | 2 H+ + Molybdate + Adenylated molybdopterin -> AMP + Copper + H2O + Molybdenum cofactor | cytosol | - | moeA | -
Molybdopterin cytidine dinucleotide synthase | CTP + H+ + Molybdenum cofactor -> Molybdopterin cytosine dinucleotide + Diphosphate | cytosol | - | ygfJ | -
Molybdopterin guanine dinucleotide synthase | GTP + H+ + Molybdenum cofactor -> Molybdopterin guanine dinucleotide + Diphosphate | cytosol | - | mobA or (mobA and mobB) | -
Tungsten pterin cofactor synthase | 2 H+ + Adenylated molybdopterin + Tungstate -> AMP + Copper + H2O + Tungsten binding cofactor | cytosol | - | moeA | -
Thiazole phosphate synthesis | ATP + L-Cysteine + 1-deoxy-D-xylulose 5-phosphate + L-Tyrosine -> 4-Hydroxy-benzyl alcohol + 4-Methyl-5-(2-phosphoethyl)-thiazole + L-Alanine + AMP + CO2 + H2O + H+ + Diphosphate | cytosol | - | EcDH1_1138 and EcDH1_4002 and (EcDH1_4005 and EcDH1_4004) and EcDH1_3186 and EcDH1_4003 | -
Glutamyl-tRNA synthetase | ATP + L-Glutamate + TRNA (Glu) -> AMP + L-Glutamyl-tRNA(Glu) + Diphosphate | cytosol | 6.1.1.17, 6.1.1.24 | gltX | -
Glutamyl-tRNA reductase | L-Glutamyl-tRNA(Glu) + H+ + NADPH -> L-Glutamate 1-semialdehyde + NADP+ + TRNA (Glu) | cytosol | 1.2.1.70 | hemA | -
Glutamate-1-semialdehyde aminotransferase | L-Glutamate 1-semialdehyde <-> 5-Amino-4-oxopentanoate | cytosol | 5.4.3.8 | hemL | -
Porphobilinogen synthase | 2 5-Amino-4-oxopentanoate -> 2 H2O + H+ + Porphobilinogen | cytosol | 4.2.1.24 | hemB | -
Hydroxymethylbilane synthase | H2O + 4 Porphobilinogen -> Hydroxymethylbilane + 4 Ammonium | cytosol | 2.5.1.61, 4.3.1.8 | hemC | -
Uroporphyrinogen-III synthase | Hydroxymethylbilane -> H2O + Uroporphyrinogen III | cytosol | 4.2.1.75 | hemD | -
Uroporphyrinogen methyltransferase | 2 S-Adenosyl-L-methionine + Uroporphyrinogen III -> 2 S-Adenosyl-L-homocysteine + Dihydrosirohydrochlorin + H+ | cytosol | 2.1.1.107 | hemX or cysG | -
Sirohydrochlorin dehydrogenase (NAD) | Dihydrosirohydrochlorin + NAD+ -> H+ + NADH + Sirohydrochlorin | cytosol | 1.3.1.76 | cysG | -
Sirohydrochlorin cobaltochelatase | Co2+ + Dihydrosirohydrochlorin -> Cobalt-precorrin-2 + 2 H+ | cytosol | 4.99.1.3 | EcDH1_0344 | -
Uroporphyrinogen decarboxylase (uroporphyrinogen III) | 4 H+ + Uroporphyrinogen III -> 4 CO2 + Coproporphyrinogen III | cytosol | 4.1.1.37 | hemE | -
Coproporphyrinogen oxidase (O2 required) | Coproporphyrinogen III + 2 H+ + O2 -> 2 CO2 + 2 H2O + Protoporphyrinogen IX | cytosol | 1.3.3.3 | hemF | -
Protoporphyrinogen oxidase (aerobic) | 1.5 O2 + Protoporphyrinogen IX -> 3 H2O + Protoporphyrin | cytosol | 1.3.3.4 | hemG | -
Protoporphyrinogen oxidase (anaerobic) | 3 Fumarate + Protoporphyrinogen IX -> Protoporphyrin + 3 Succinate | cytosol | 1.3.3.4 | hemG | -
Oxygen Independent coproporphyrinogen-III oxidase | 2 S-Adenosyl-L-methionine + Coproporphyrinogen III -> 2 CO2 + 2 5'-Deoxyadenosine + 2 L-Methionine + Protoporphyrinogen IX | cytosol | 1.3.98.3, 1.3.99.22 | hemN | -
Gamma-glutamylcysteine synthetase | ATP + L-Cysteine + L-Glutamate -> ADP + Gamma-L-Glutamyl-L-cysteine + H+ + Phosphate | cytosol | 6.3.2.2 | gshA | -
Glutathione synthetase | ATP + Gamma-L-Glutamyl-L-cysteine + Glycine -> ADP + Reduced glutathione + H+ + Phosphate | cytosol | 6.3.2.3 | gshB | -
Formaldehyde glutathione ligase (spontaneous) | Formaldehyde + Reduced glutathione <-> Hydroxymethylglutathione | cytosol | 4.4.1.22 | none (spontaneous) | -
Formaldehyde dehydrogenase | Hydroxymethylglutathione + NAD+ <-> S-Formylglutathione + H+ + NADH | cytosol | 1.1.1.284 | frmA | -
S-Formylglutathione hydralase | S-Formylglutathione + H2O -> Formate + Reduced glutathione + H+ | cytosol | 3.1.2.12 | yeiG or frmB | -
Glutathione oxidoreductase | Oxidized glutathione + H+ + NADPH <-> 2 Reduced glutathione + NADP+ | cytosol | 1.8.1.7 | gor | -
O-Phospho-4-hydroxy-L-threonine:2-oxoglutarate aminotransferase | L-Glutamate + 2-Oxo-3-hydroxy-4-phosphobutanoate <-> 2-Oxoglutarate + O-Phospho-4-hydroxy-L-threonine | cytosol | 2.6.1.52 | serC | -
2-succinyl-5-enolpyruvyl-6-hydroxy-3-cyclohexene-1-carboxylate synthase | 2-Oxoglutarate + H+ + Isochorismate -> 2-succinyl-5-enolpyruvyl-6-hydroxy-3-cyclohexene-1-carboxylate + CO2 | cytosol | 2.2.1.9 | menD | -
2-succinyl-6-hydroxy-2,4-cyclohexadiene 1-carboxylate synthase | 2-succinyl-5-enolpyruvyl-6-hydroxy-3-cyclohexene-1-carboxylate -> 2-Succinyl-6-hydroxy-2,4-cyclohexadiene-1-carboxylate + Pyruvate | cytosol | 4.2.99.20 | yfbB | -
O-succinylbenzoate-CoA synthase | 2-Succinyl-6-hydroxy-2,4-cyclohexadiene-1-carboxylate -> H2O + O-Succinylbenzoate | cytosol | 4.2.1.113 | menC | -
O-succinylbenzoate-CoA ligase | ATP + CoA + O-Succinylbenzoate -> AMP + Diphosphate + O-Succinylbenzoyl-CoA | cytosol | 6.2.1.26 | menE | -
1,4-dihydroxy-2-napthoyl-CoA synthase | H+ + O-Succinylbenzoyl-CoA -> 1,4-dihydroxy-2-napthoyl-CoA + H2O | cytosol | - | menB | -
1,4-dihydroxy-2-napthoyl-CoA thioesterase | 1,4-dihydroxy-2-napthoyl-CoA + H2O -> CoA + 1,4-Dihydroxy-2-naphthoate + H+ | cytosol | - | ybgC | -
Naphthoate synthase | O-Succinylbenzoyl-CoA -> CoA + 1,4-Dihydroxy-2-naphthoate | cytosol | 4.1.3.36 | EcDH1_1395 | -
4-Hydroxy-L-threonine synthase | H2O + O-Phospho-4-hydroxy-L-threonine -> 4-Hydroxy-L-threonine + Phosphate | cytosol | 4.2.3.1 | thrC | -
4-Hydroxy-L-threonine kinase | 4-Hydroxy-L-threonine + ATP -> ADP + H+ + O-Phospho-4-hydroxy-L-threonine | cytosol | 2.7.1 | EcDH1_3593 | -
4-amino-2-methyl-5-phosphomethylpyrimidine synthetase | 5-amino-1-(5-phospho-D-ribosyl)imidazole + H2O + NAD+ -> 4-Amino-2-methyl-5-phosphomethylpyrimidine + 2 Formate + 3 H+ + NADH | cytosol | - | thiC | -
Phosphomethylpyrimidine kinase | 4-Amino-2-methyl-5-phosphomethylpyrimidine + ATP -> 2-Methyl-4-amino-5-hydroxymethylpyrimidine diphosphate + ADP | cytosol | 2.7.4.7 | thiD | -
2-Methyl-4-amino-5-hydroxymethylpyrimidine diphosphatase | 2-Methyl-4-amino-5-hydroxymethylpyrimidine diphosphate + H2O -> 4-Amino-2-methyl-5-phosphomethylpyrimidine + H+ + Phosphate | cytosol | - | cof or nudJ | -
Biotin sulfoxide reductase | D-biotin d-sulfoxide + H+ + NADPH -> Biotin + H2O + NADP+ | cytosol | 1.-.-.- | bisC | -
Aspartate 1-decarboxylase | L-Aspartate + H+ -> Beta-Alanine + CO2 | cytosol | 4.1.1.15, 4.1.1.11 | panD | -
Pantothenate synthase | Beta-Alanine + ATP + (R)-Pantoate -> AMP + H+ + (R)-Pantothenate + Diphosphate | cytosol | 6.3.2.1 | panC | -
Pantothenate kinase | ATP + (R)-Pantothenate -> D-4'-Phosphopantothenate + ADP + H+ | cytosol | 2.7.1.33 | coaA | -
Phosphopantothenate-cysteine ligase | D-4'-Phosphopantothenate + CTP + L-Cysteine -> N-((R)-4-Phosphopantothenoyl)-L-cysteine + CMP + H+ + Diphosphate | cytosol | 6.3.2.5 | dfp | -
Phosphopantothenoylcysteine decarboxylase | N-((R)-4-Phosphopantothenoyl)-L-cysteine + H+ -> CO2 + Pantetheine 4'-phosphate | cytosol | 4.1.1.36 | dfp | -
Pantetheine-phosphate adenylyltransferase | ATP + H+ + Pantetheine 4'-phosphate -> Dephospho-CoA + Diphosphate | cytosol | 2.7.7.3 | coaD | -
Dephospho-CoA kinase | ATP + Dephospho-CoA -> ADP + CoA + H+ | cytosol | 2.7.1.24 | coaE | -
Triphosphoribosyl-dephospho-CoA synthase | ATP + Dephospho-CoA -> 2'-(5''-triphosphoribosyl)-3'-dephospho-CoA + Adenine | cytosol | 2.4.2.52 | citG | -
L-aspartate oxidase | L-Aspartate + Ubiquinone-8 -> H+ + Iminoaspartate + Ubiquinol-8 | cytosol | - | nadB | -
Quinolinate synthase | Dihydroxyacetone phosphate + Iminoaspartate -> 2 H2O + Phosphate + Quinolinate | cytosol | 2.5.1.72 | nadA | -
Nicotinate-nucleotide diphosphorylase (carboxylating) | 2 H+ + 5-Phospho-alpha-D-ribose 1-diphosphate + Quinolinate -> CO2 + Nicotinate D-ribonucleotide + Diphosphate | cytosol | 2.4.2.19 | nadC | -
Nicotinate-nucleotide dimethylbenzimidazole phosphoribosyltransferase | 5,6-Dimethylbenzimidazole + Nicotinate D-ribonucleotide -> N1-(5-Phospho-alpha-D-ribosyl)-5,6-dimethylbenzimidazole + H+ + Nicotinate | cytosol | 2.4.2.21 | cobT | -
Alpha-ribazole 5-phosphate phosphatase | N1-(5-Phospho-alpha-D-ribosyl)-5,6-dimethylbenzimidazole + H2O -> Phosphate + N1-(alpha-D-ribosyl)-5,6-dimethylbenzimidazole | cytosol | 3.1.3.73 | cobC | -
Adenosylcobalamin 5'-phosphate synthase | Adenosine-GDP-cobinamide + N1-(alpha-D-ribosyl)-5,6-dimethylbenzimidazole -> Adenosylcobalamin + GMP + H+ | cytosol | 2.7.8.26 | cobS | -
Cob(I)alamin adenosyltransferase | ATP + Cob(I)alamin + H+ <-> Adenosylcobalamin + Inorganic triphosphate | cytosol | 2.5.1.17 | btuR | -
Cobinamide adenyltransferase | ATP + Cobinamide + H+ <-> Adenosyl cobinamide + Inorganic triphosphate | cytosol | 2.5.1.17 | btuR | -
Adenosyl cobinamide kinase | Adenosyl cobinamide + ATP -> Adenosyl cobinamide phosphate + ADP + H+ | cytosol | 2.7.1.156 | cobU | -
Adenosyl cobinamide phosphate guanyltransferase | Adenosyl cobinamide phosphate + GTP + H+ -> Adenosine-GDP-cobinamide + Diphosphate | cytosol | 2.7.7.62 | cobU | -
Adenosylcobalamin phosphate synthase | N1-(5-Phospho-alpha-D-ribosyl)-5,6-dimethylbenzimidazole + Adenosine-GDP-cobinamide -> Adenosylcobalamin-phosphate + GMP + H+ | cytosol | - | EcDH1_1664 | -
Adenosylcobalamin phosphate phosphatase | Adenosylcobalamin-phosphate [cytosol] + H2O [periplasm] -> Adenosylcobalamin [cytosol] + Phosphate [periplasm] | several | - | EcDH1_2988 | -
Nicotinic acid mononucleotide pyrophosphorylase | ATP + H2O + Nicotinate + 5-Phospho-alpha-D-ribose 1-diphosphate -> ADP + Nicotinate D-ribonucleotide + Phosphate + Diphosphate | cytosol | 6.3.4.21 | pncB | -
L-aspartate oxidase | L-Aspartate + Menaquinone 8 -> H+ + Iminoaspartate + Menaquinol 8 | cytosol | - | nadB | -
L-aspartate oxidase | L-Aspartate + Fumarate -> H+ + Iminoaspartate + Succinate | cytosol | 1.5.99 | nadB | -
L-aspartate oxidase | L-Aspartate + O2 -> Hydrogen peroxide + H+ + Iminoaspartate | cytosol | 1.4.3.16 | nadB | -
Biotin sulfoxide reductase | D-biotin d-sulfoxide + H+ + NADH -> Biotin + H2O + NAD+ | cytosol | - | bisC | -
Chorismate pyruvate lyase | Chorismate -> 4-Hydroxybenzoate + Pyruvate | cytosol | 4.1.3.40 | ubiC | -
Cyclic pyranopterin monophosphate synthase | GTP + H2O -> Cyclic pyranopterin monophosphate + Diphosphate | cytosol | 4.1.99.18 | moaA and moaC | -
3,4-Dihydroxy-2-butanone-4-phosphate synthase | D-Ribulose 5-phosphate -> 3,4-dihydroxy-2-butanone 4-phosphate + Formate + H+ | cytosol | 4.1.99.12 | ribB | -
Riboflavin synthase | 4-(1-D-Ribitylamino)-5-aminouracil + 3,4-dihydroxy-2-butanone 4-phosphate -> 6,7-Dimethyl-8-(1-D-ribityl)lumazine + 2 H2O + Phosphate | cytosol | 2.5.1.9, 2.5.1.78 | ribC | -
Riboflavin synthase | 2 6,7-Dimethyl-8-(1-D-ribityl)lumazine -> 4-(1-D-Ribitylamino)-5-aminouracil + Riboflavin | cytosol | 2.5.1.9 | ribH | -
Flavin reductase | H+ + NADPH + Riboflavin -> NADP+ + Reduced riboflavin | cytosol | 1.5.1.41, 1.5.1.30 | fre or (cysI and cysJ) | -
Flavin reductase (NAD) | H+ + NADH + Riboflavin -> NAD+ + Reduced riboflavin | cytosol | 1.5.1.41, 1.5.1.36 | fre | -
Riboflavin kinase | ATP + Riboflavin -> ADP + FMN + H+ | cytosol | 2.7.1.26 | ribF | -
FMN adenylyltransferase | ATP + FMN + H+ -> FAD + Diphosphate | cytosol | 2.7.7.2 | ribF | -
FMN reductase | FMN + H+ + NADH -> Reduced FMN + NAD+ | cytosol | 1.5.1.41, 1.5.1.42, 1.5.1.36, 1.5.1.39, 1.5.1.- | ssuE or fre | -
FMN reductase | FMN + H+ + NADPH -> Reduced FMN + NADP+ | cytosol | 1.5.1.38, 1.5.1.39, 1.5.1.- | fre or ssuE or (cysI and cysJ) | -
2,3-dihydroxybenzoylserine hydrolase | 2,3-dihydroxybenzoylserine + H2O -> 2,3-Dihydroxybenzoate + L-Serine | cytosol | - | - | -
2,3-dihydro-2,3-dihydroxybenzoate dehydrogenase | 2,3-Dihydro-2,3-dihydroxybenzoate + NAD+ <-> 2,3-Dihydroxybenzoate + H+ + NADH | cytosol | 1.3.1.28 | entA | -
2,3-dihydroxybenzoate adenylate synthase | 2,3-Dihydroxybenzoate + ATP + H+ -> (2,3-Dihydroxybenzoyl)adenylate + Diphosphate | cytosol | 2.7.7.58 | entE | -
Enterochelin synthase | 3 (2,3-Dihydroxybenzoyl)adenylate + 3 L-seryl-AMP -> 6 AMP + Enterochelin + 9 H+ | cytosol | - | entD | -
(L-seryl)adenylate synthase | ATP + H+ + L-Serine <-> Diphosphate + L-seryl-AMP | cytosol | - | entF | -
1-Deoxy-D-xylulose kinase | ATP + 1-deoxy-D-xylulose -> ADP + 1-deoxy-D-xylulose 5-phosphate + H+ | cytosol | 2.7.1 | xylB | -
Erythrose 4-phosphate dehydrogenase | D-Erythrose 4-phosphate + H2O + NAD+ <-> 4-Phospho-D-erythronate + 2 H+ + NADH | cytosol | 1.2.1.72 | epd or gapA | -
Erythronate 4-phosphate (4per) dehydrogenase | 4-Phospho-D-erythronate + NAD+ <-> H+ + NADH + 2-Oxo-3-hydroxy-4-phosphobutanoate | cytosol | 1.1.1.290 | pdxB | -
FAD reductase | FAD + H+ + NADH -> FADH2 + NAD+ | cytosol | 1.5.1.37, 1.5.1.36, 1.5.1.45 | fre | -
FAD reductase | FAD + H+ + NADPH -> FADH2 + NADP+ | cytosol | 1.5.1.45, 1.5.1.30 | cysI and cysJ | -
GDP diphosphokinase | ATP + GDP -> AMP + H+ + Guanosine 3',5'-bis(diphosphate) | cytosol | 2.7.6.5 | relA or spoT | -
Guanosine-3',5'-bis(diphosphate) 3'-diphosphatase | H2O + Guanosine 3',5'-bis(diphosphate) -> GDP + Diphosphate | cytosol | 3.1.7.2 | spoT | -
Glutathione hydralase (periplasmic) | Reduced glutathione + H2O -> Cys Gly + L-Glutamate | periplasm | 3.4.19.13 | ggt | -
GTP cyclohydrolase I | GTP + H2O -> 2-Amino-4-hydroxy-6-(erythro-1,2,3-trihydroxypropyl)dihydropteridine triphosphate + Formate + H+ | cytosol | 3.5.4.16 | folE | -
6-carboxy-5,6,7,8-tetrahydropterin synthase | 2-Amino-4-hydroxy-6-(erythro-1,2,3-trihydroxypropyl)dihydropteridine triphosphate + H2O -> Acetaldehyde + 6-carboxy-5,6,7,8-tetrahydropterin + H+ + Inorganic triphosphate | cytosol | 4.1.2.50 | ygcM | -
7-deaza-7-carboxyguanine synthase | 6-carboxy-5,6,7,8-tetrahydropterin + H+ -> 7-deaza-7-carboxyguanine + Ammonium | cytosol | 4.3.99.3 | - | -
7-cyano-7-carbaguanine synthase | ATP + 7-deaza-7-carboxyguanine + Ammonium -> ADP + H2O + H+ + Phosphate + 7-cyano-7-carbaguanine | cytosol | 6.3.4.20 | queC | -
7-cyano-7-deazaguanine reductase | 3 H+ + 2 NADPH + 7-cyano-7-carbaguanine -> 2 NADP+ + 7-aminomethyl-7-deazaguanine | cytosol | 1.7.1.13 | queF | -
Dihydroneopterin triphosphate 2'-epimerase | 2-Amino-4-hydroxy-6-(erythro-1,2,3-trihydroxypropyl)dihydropteridine triphosphate <-> Dihydromonapterin-triphosphate | cytosol | 5.1.99. | folX | -
Dihydroneopterin triphosphate pyrophosphatase | 2-Amino-4-hydroxy-6-(erythro-1,2,3-trihydroxypropyl)dihydropteridine triphosphate + H2O -> Dihydroneopterin monophosphate + H+ + Diphosphate | cytosol | 3.6.1.67 | mutT or nudB | -
Dihydroneopterin monophosphate dephosphorylase | Dihydroneopterin monophosphate + H2O -> Dihydroneopterin + Phosphate | cytosol | 3.6.1.- | - | -
Dihydroneopterin aldolase reversible | Dihydroneopterin <-> 6-hydroxymethyl dihydropterin + Glycolaldehyde | cytosol | 4.1.2.25 | folB | -
6-hydroxymethyl-dihydropterin pyrophosphokinase | 6-hydroxymethyl dihydropterin + ATP -> 6-hydroxymethyl-dihydropterin pyrophosphate + AMP + H+ | cytosol | 2.7.6.3 | folK | -
Dihydroneopterin epimerase | Dihydroneopterin <-> Dihydromonapterin | cytosol | - | folB | -
Dihydromonapterin reductase | Dihydromonapterin + H+ + NADPH -> NADP+ + Tetrahydromonapterin | cytosol | - | folM | -
GTP cyclohydrolase II (25drapp) | GTP + 3 H2O -> 2,5-Diamino-6-(ribosylamino)-4-(3H)-pyrimidinone 5'-phosphate + Formate + 2 H+ + Diphosphate | cytosol | 3.5.4.25 | ribA | -
Diaminohydroxyphosphoribosylaminopryrimidine deaminase (25drapp) | 2,5-Diamino-6-(ribosylamino)-4-(3H)-pyrimidinone 5'-phosphate + H2O + H+ -> 5-Amino-6-(5'-phosphoribosylamino)uracil + Ammonium | cytosol | 3.5.4.26 | ribD | -
5-amino-6-(5-phosphoribosylamino)uracil reductase | 5-Amino-6-(5'-phosphoribosylamino)uracil + H+ + NADPH -> 5-Amino-6-(5'-phosphoribitylamino)uracil + NADP+ | cytosol | 1.1.1.193 | ribD | -
Pyrimidine phosphatase | 5-Amino-6-(5'-phosphoribitylamino)uracil + H2O -> 4-(1-D-Ribitylamino)-5-aminouracil + Phosphate | cytosol | 3.1.3.104, 3.1.3.- | - | -
GTP diphosphokinase | ATP + GTP -> AMP + Guanosine 3'-diphosphate 5'-triphosphate + H+ | cytosol | 2.7.6.5 | relA | -
Guanosine 3'-diphosphate 5'-triphosphate 3'-diphosphatase | Guanosine 3'-diphosphate 5'-triphosphate + H2O -> GTP + Diphosphate | cytosol | 3.1.7.2 | spoT | -
Guanosine-5'-triphosphate,3'-diphosphate diphosphatase | Guanosine 3'-diphosphate 5'-triphosphate + H2O -> H+ + Phosphate + Guanosine 3',5'-bis(diphosphate) | cytosol | 3.6.1.40, 3.6.1.11 | gpp | -
Hydroxyethylthiazole kinase | 4-Methyl-5-(2-hydroxyethyl)-thiazole + ATP -> 4-Methyl-5-(2-phosphoethyl)-thiazole + ADP + H+ | cytosol | 2.7.1.50 | thiM | -
Hydroxymethylpyrimidine kinase (ATP) | 4-Amino-5-hydroxymethyl-2-methylpyrimidine + ATP -> 4-Amino-2-methyl-5-phosphomethylpyrimidine + ADP + H+ | cytosol | 2.7.1.49 | thiD or pdxK | -
Isochorismate synthase | Chorismate <-> Isochorismate | cytosol | 5.4.4.2 | menF | -
Isochorismatase | H2O + Isochorismate -> 2,3-Dihydro-2,3-dihydroxybenzoate + Pyruvate | cytosol | 3.3.2.1 | entB | -
Isochorismate synthase | Chorismate -> Isochorismate | cytosol | 5.4.4.2 | entC | -
Lipoate-ATP adenylate transferase | ATP + Lipoate -> Lipoyl-AMP + Diphosphate | cytosol | 6.3.1.20, 2.7.7.63 | lplA | -
Lipoyl-adenylate protein ligase | Lipoyl-AMP -> AMP + Lipoate (protein bound) | cytosol | - | lplA | -
Lipoyl(octanoyl) transferase | H+ + Octanoyl-ACP (n-C8:0ACP) -> Acyl carrier protein + Octanoate (protein bound) | cytosol | - | lipB | -
Malonyl-CoA methyltransferase | S-Adenosyl-L-methionine + Malonyl CoA -> S-Adenosyl-L-homocysteine + Malonyl-CoA methyl ester | cytosol | - | bioC | -
3-Oxo-glutaryl-[ACP] methyl ester synthase | H+ + Malonyl-[acyl-carrier protein] + Malonyl-CoA methyl ester -> CO2 + CoA + 3-Oxo-glutaryl-[acyl-carrier protein] methyl ester | cytosol | - | fabH | -
3-Oxo-glutaryl-[ACP] methyl ester reductase | H+ + NADPH + 3-Oxo-glutaryl-[acyl-carrier protein] methyl ester -> 3-Hydroxyglutaryl-[acyl-carrier protein] methyl ester + NADP+ | cytosol | - | fabG | -
3-Oxo-glutaryl-[ACP] methyl ester dehydratase | 3-Hydroxyglutaryl-[acyl-carrier protein] methyl ester -> Enoylglutaryl-[acyl-carrier protein] methyl ester + H2O | cytosol | 4.2.1.59 | fabZ | -
Enoylglutaryl-[ACP] methyl ester reductase | Enoylglutaryl-[acyl-carrier protein] methyl ester + H+ + NADPH -> Glutaryl-[acyl-carrier protein] methyl ester + NADP+ | cytosol | 1.3.1.10 | fabI | -
3-Oxo-pimeloyl-[ACP] methyl ester synthase | Glutaryl-[acyl-carrier protein] methyl ester + H+ + Malonyl-[acyl-carrier protein] -> Acyl carrier protein + CO2 + 3-Oxo-pimeloyl-[acyl-carrier protein] methyl ester | cytosol | - | fabB | -
3-Oxo-pimeloyl-[ACP] methyl ester reductase | H+ + NADPH + 3-Oxo-pimeloyl-[acyl-carrier protein] methyl ester -> 3-Hydroxypimeloyl-[acyl-carrier protein] methyl ester + NADP+ | cytosol | - | fabG | -
3-Oxo-pimeloyl-[ACP] methyl ester dehydratase | 3-Hydroxypimeloyl-[acyl-carrier protein] methyl ester -> Enoylpimeloyl-[acyl-carrier protein] methyl ester + H2O | cytosol | 4.2.1.59 | fabZ | -
Enoylpimeloyl-[ACP] methyl ester reductase | Enoylpimeloyl-[acyl-carrier protein] methyl ester + H+ + NADPH -> NADP+ + Pimeloyl-[acyl-carrier protein] methyl ester | cytosol | 1.3.1.10 | fabI | -
Pimeloyl-[ACP] methyl ester esterase | H2O + Pimeloyl-[acyl-carrier protein] methyl ester -> Methanol + Pimeloyl-[acyl-carrier protein] | cytosol | 3.1.1.85 | bioH | -
NAD diphosphatase | H2O + NAD+ -> AMP + 2 H+ + NMN | cytosol | 3.6.1.22, 3.6.1.9 | nudC or ligA | -
Nicotinamide-nucleotide adenylyltransferase | ATP + H+ + NMN -> NAD+ + Diphosphate | cytosol | 2.7.7.18, 2.7.7.1 | nadR or nadD | -
Nicotinamide-nucleotide amidase | H2O + NMN -> Ammonium + Nicotinate D-ribonucleotide | cytosol | 3.5.1.42 | - | -
NMN nucleosidase | H2O + NMN -> H+ + Nicotinamide + Alpha-D-Ribose 5-phosphate | cytosol | 3.2.2.14 | - | -
Nicotinamidase | H2O + Nicotinamide -> Nicotinate + Ammonium | cytosol | 3.5.1.19 | pncA | -
NAD kinase | ATP + NAD+ -> ADP + H+ + NADP+ | cytosol | 2.7.1.23 | ppnK | -
NAD nucleosidase | H2O + NAD+ -> ADPribose + H+ + Nicotinamide | cytosol | 3.5.1.-, 3.2.2.5, 3.2.2.6 | - | -
NADP phosphatase | H2O + NADP+ -> NAD+ + Phosphate | cytosol | 3.1.3.2, 3.1.3.-, 3.1.3.1 | - | -
NAD synthase (nh3) | ATP + Deamino-NAD+ + Ammonium -> AMP + H+ + NAD+ + Diphosphate | cytosol | 6.3.5.1, 6.3.1.5 | nadE | -
Octanoate non-lipoylated apo domain ligase | ATP + H+ + Octanoate (n-C8:0) -> AMP + Octanoate (protein bound) + Diphosphate | cytosol | - | lplA | -
3-methyl-2-oxobutanoate hydroxymethyltransferase | 3-Methyl-2-oxobutanoate + H2O + 5,10-Methylenetetrahydrofolate -> 2-Dehydropantoate + 5,6,7,8-Tetrahydrofolate | cytosol | 2.1.2.11 | panB | -
2-dehydropantoate 2-reductase | 2-Dehydropantoate + H+ + NADPH -> NADP+ + (R)-Pantoate | cytosol | 1.1.1.169 | panE or ilvC | -
Thiamine kinase | ATP + Thiamin -> ADP + H+ + Thiamin monophosphate | cytosol | 2.7.1.89 | thiK | -
Tyrosine lyase | S-Adenosyl-L-methionine + NADPH + L-Tyrosine -> P-Cresol + 5'-Deoxyadenosine + Dehydroglycine + H+ + L-Methionine + NADP+ | cytosol | 4.1.99.19 | thiG | -
Nmn hydrolysis | H2O + NMN -> Phosphate + N Ribosylnicotinamide | extracellular space | 3.1.3.5, 3.1.3.- | EcDH1_0923 | -
Ribosylnicotinamide kinase | ATP + N Ribosylnicotinamide -> ADP + H+ + NMN | cytosol | 2.7.1.22 | EcDH1_3608 | -

Genes: cof, nudJ, thrC, mtn, cobU, acpT, acpS, pabC, pabA, pabB, cobS, glyA, ltaE, bioF, ribD, bioA, ubiE, thiC, bisC, bioB, mobA, mobB, panD, nadB, moeA, btuR, queC, queF, ispE, ubiC, ygcM, moaA, moaC, hemF, hemN, ribB, bioD, entA, entE, folM, folA, folC, folP, menA, menB, ybgC, folB, folX, dxr, ispA, ispH, dxs, xylB, epd, gapA, ubiG, mutT, nudB, coaE, panE, ilvC, entD, fabI, hemH, ytfE, fre, cysI, cysJ, ribF, ssuE, frmA, hemL, relA, spoT, gltX, gshA, hemA, ubiA, gor, ggt, gshB, cyoE, folE, ribA, gpp, thiM, folK, hemC, thiD, pdxK, iscS, iscU, cyaY, idi, iscA, menF, entC, entB, lplA, lipB, lipA, bioC, fldB, ispG, fldA, ispF, ispD, nudC, ligA, ppnK, nadE, nadR, nadD, pncB, pncA, cobT, nadC, ispB, fabZ, fabG, fabH, serC, ubiF, ubiH, ubiD, ubiX, ubiB, fabB, panC, pdxH, pdxA, pdxJ, ybhA, pdxB, dfp, moaD, bioH, coaA, hemG, hemB, ygfJ, panB, ribC, ribH, coaD, mog, pdxY, yigL, cobC, moaE, nadA, sufB, sufC, sufD, sufE, sufS, sufA, moeB, yeiG, frmB, yfbB, cysG, menD, entF, thiF, thiH, thiI, thiS, menE, menC, thiK, thiL, thiE, citG, thiG, hemX, ispU, hemD, hemE, EcDH1_1395, EcDH1_3593, EcDH1_0923, EcDH1_1664, EcDH1_2988, EcDH1_0344, EcDH1_1138, EcDH1_4002, EcDH1_4005, EcDH1_4004, EcDH1_3186, EcDH1_4003, EcDH1_1153, EcDH1_3608

Subsystem: Cofactor and Prosthetic Group Biosynthesis